Drug: Aluminum clofibrate (JAN/INN)
KEGG drug D01208
Also called: Alfibrate (TN)

## Properties
* Formula: C20H21AlCl2O7
* Exact mass: 470.0480
* Mol weight: 471.26

## Efficacy
* Antihyperlipidemic, Triglyceride synthesis inhibitor, Peroxisome proliferator-activated receptor (PPAR) alpha agonist

## Targets
* NR1C1 (PPARA)

## Pathways of the targets
* PPAR signaling pathway (hsa03320)
* Adipocytokine signaling pathway (hsa04920)

## Interactions
* Drug interaction

## Class
* Hypolipidemic agent
* DG01946  Hypolipidemic agent
* DG01733  PPAR alpha agonist
* DG01547  Fibrate

## Classification
* Anatomical Therapeutic Chemical (ATC) classification > C CARDIOVASCULAR SYSTEM > C10 LIPID MODIFYING AGENTS > C10A LIPID MODIFYING AGENTS, PLAIN > C10AB Fibrates > C10AB01 Clofibrate
* Anatomical Therapeutic Chemical (ATC) classification > C CARDIOVASCULAR SYSTEM > C10 LIPID MODIFYING AGENTS > C10A LIPID MODIFYING AGENTS, PLAIN > C10AB Fibrates > C10AB03 Aluminium clofibrate
* Drug groups > Hypolipidemic agent > DG01946  Hypolipidemic agent > DG01733  PPAR alpha agonist > DG01547  Fibrate > DG00358  Clofibrate
* Target-based classification of drugs > Nuclear receptors > Thyroid hormone like receptors > Peroxisome proliferator-activated receptor (PPAR) > NR1C1 (PPARA)

## Comment
* Clofibrate derivative
* ATC code: C10AB01 C10AB03
* Chemical structure group: DG00358
* Product (DG00358): D00279<JP>

## Cross-references
* CAS: 24818-79-9
* PubChem: 7848271
* NIKKAJI: J8.511A
